MNXR186078: reaction in the MetaNetX namespace

Reaction: RNA-Holder + H2O = nucleoside 5'-phosphate
Not balanced or not checked.
Compounds:
- RNA-Holder (MNXM681160; seedM:cpd28041), C10H14O16P3*4, charge -3, SMILES [*]OP(=O)([O-])OC[C@H]1O[C@@H]([*])[C@H](O)[C@@H]1OP(=O)([O-])OC[C@H]1O[C@@H]([*])[C@H](O)[C@@H]1OP(=O)([O-])O[*]
- H2O (WATER; mnx:WATER), H2O, charge 0, SMILES [H]O[H]
- nucleoside 5'-phosphate (MNXM737906; chebi:16701), C5H9O6P*2, charge 0, SMILES [*][C@@H]1[C@H](O)[C@@H](COP(=O)(O)O)O[C@H]1[*]
EC numbers: 3.1.13.-

The same reaction in each source database:
- ModelSEED rxn45059: H2O + RNA-Holder = Nucleoside-Monophosphates
